ZBTB21: pathway-derived functional interactions
Reactome functional interaction network. Organism: Homo sapiens.

- ZBTB21 is acted on by [expression control] JUN.